IGDCC4 (Homo sapiens): relations recorded in Comparative Toxicogenomics Database
This database curates links between chemicals and genes. Its gene-to-gene pairs are inferred by rule, often only because both genes are linked to the same chemical, so the cited papers may not show a direct effect.

IGDCC4 has its expression controlled by NOG [PMID 27188386].
IGDCC4 is affected by 2,3,7,8-tetrachlorodibenzodioxine [PMID 21632981]; 4,4'-sulfonyldiphenol [PMID 25912373]; CGP 52608 [PMID 28238834]; aflatoxin B1 [PMID 19770486, 20106945, 21632981, 21641981, 27153756]; all-trans-retinoic acid [PMID 21934132]; aristolochic acid A [PMID 33212167]; benzo[a]pyrene [PMID 20106945, 21632981, 30157460]; benzo[a]pyrene diol epoxide I [PMID 20382639]; benzo[e]pyrene [PMID 30157460]; beta-naphthoflavone [PMID 19737606, 32858204]; bisphenol A [PMID 31601247]; cisplatin [PMID 25270620, 27392435]; cyclosporin A [PMID 25562108]; dorsomorphin [PMID 27188386]; ethyl methanesulfonate [PMID 23649840]; formaldehyde [PMID 23649840]; methapyrilene [PMID 30157460]; methyl methanesulfonate [PMID 23649840]; methylmercury chloride [PMID 28001369]; nickel atom [PMID 24768652]; pentanal [PMID 26079696]; propanal [PMID 26079696]; quercetin [PMID 21632981]; silicon dioxide [PMID 25895662]; sunitinib [PMID 31533062].
IGDCC4 is affected by trichostatin A [PMID 24935251, 26272509, 27188386]; tunicamycin [PMID 29453283]; valproic acid [PMID 17963808, 23179753, 24383497, 25979313, 26272509, 27188386 and 1 more]; vorinostat [PMID 27188386].
IGDCC4 is in a complex with RORA.